# TGFB1 (transforming growth factor beta 1) (part 1 of 8)

Organism: Homo sapiens
Source: CollecTRI2
Regulator class: candidate transcription cofactor
Content: signed links from curated resources and from text mining of abstracts (ExTRI2); counts in brackets are statements of an increase or a decrease

Activated targets (1919):
- A2M: ExTRI2 (2 up, 1 down); PMID 9582381, 8690404, 1718991, 32163666, 1371050, 16003950, 14769885, 7527030 and 1 more
- ABCA1 (ATP binding cassette subfamily A member 1): ExTRI2 (5 up, 1 down); PMID 20057170, 11352993, 25628764, 20485864, 23598720, 25880168
- ABCB1: ExTRI2 (7 up, 1 down); PMID 30698830, 9177449, 37594126, 30016638, 32888160, 37047018, 32758335
- ABCB5: ExTRI2; PMID 34889595
- ABCC1 (ATP binding cassette subfamily C member 1 (ABCC1 blood group)): ExTRI2 (2 up, 0 down); PMID 33097055, 20093746, 32758335
- ABCC2: ExTRI2; PMID 32758335
- ABCG1: ExTRI2 (2 up, 0 down); PMID 20057170, 18263591
- ABCG2: ExTRI2 (8 up, 5 down); PMID 18245481, 35684095, 35854234, 21132002, 35118633, 34481843, 22922104, 29085463 and 4 more
- ABI2: ExTRI2; PMID 16488906
- ABL1: ExTRI2 (3 up, 0 down); PMID 16867995, 25418123, 22691216, 17603257
- ACAN: ExTRI2 (99 up, 12 down); PMID 15979007, 26165845, 11278290, 30073722, 27118471, 27696338, 30603510, 9689917 and 87 more
- ACE (angiotensin I converting enzyme): ExTRI2 (4 up, 0 down); PMID 11967821, 15106813
- ACKR3: ExTRI2 (4 up, 0 down); PMID 28820530, 26212008, 27314628
- ACP3: ExTRI2; PMID 7679946
- ACP5: ExTRI2 (6 up, 0 down); PMID 38014468, 24519885, 12202955, 31545488, 35013220, 11747986, 30225379, 31312344 and 1 more
- ACSL3: ExTRI2; PMID 35414781
- ACSL4: ExTRI2; PMID 37670055
- ACSM3: ExTRI2 (2 up, 1 down); PMID 28390038, 17163453, 15688346
- ACTA1: ExTRI2 (1018 up, 52 down); PMID 32330605, 28823370, 33220269, 30362530, 34854788, 18988918, 29700112, 15161640 and 824 more
- ACTA2: ExTRI2, GOA, SIGNOR (342 up, 16 down); PMID 28467929, 11988769, 20846954, 29777737, 37021273, 34641723, 30325029, 26112172 and 319 more
- ACTB: ExTRI2 (3 up, 0 down); PMID 2040702, 2463471, 8600161
- ACTC1: ExTRI2; PMID 25496134
- ACTG2: ExTRI2 (134 up, 4 down); PMID 31189078, 11319755, 16938651, 17177825, 8314838, 16984444, 19672103, 32474680 and 132 more
- ACTN1: ExTRI2 (3 up, 0 down); PMID 15317845, 18408146, 36430812
- ACTN2 (actinin alpha 2): ExTRI2 (2 up, 0 down); PMID 27344599
- ACTR2: ExTRI2; PMID 30214158
- ACTR3: ExTRI2; PMID 30214158
- ACVR1: ExTRI2 (6 up, 0 down); PMID 7850892, 20933273, 9622270, 36717825, 35928937
- ACVR1B: ExTRI2; PMID 34237300, 27379535, 34576190
- ACVR2A: ExTRI2; PMID 22056434, 16380996, 26247575
- ACVR2B: ExTRI2; PMID 18158919, 22431721, 26264810, 21353874, 19864340
- ACVRL1: ExTRI2 (12 up, 2 down); PMID 26720610, 32855718, 23815578, 31220542, 18473417, 17376778, 32702244, 25931195 and 18 more
- ADAM12: ExTRI2 (39 up, 0 down); PMID 20457602, 20688878, 24103556, 25926422, 16139919, 30753595, 20470885, 12717386 and 6 more
- ADAM17: ExTRI2 (11 up, 1 down); PMID 21359495, 26815118, 25032849, 34035876, 15856020, 17546624, 32596862
- ADAM33: ExTRI2 (2 up, 0 down); PMID 22227561, 29399106
- ADAM7: ExTRI2; PMID 15856020
- ADAM8: ExTRI2; PMID 33814981
- ADAMTS12: ExTRI2; PMID 21494557, 11279086
- ADAMTS16: ExTRI2; PMID 19635554
- ADAMTS18: ExTRI2; PMID 37812341
- ADAMTS2: ExTRI2 (4 up, 0 down); PMID 12646579, 23560158
- ADAMTS4: ExTRI2, GOA (22 up, 8 down); PMID 26687115, 15023381, 21334453, 25592103, 11801682, 34718343, 36775566, 29065675 and 9 more
- ADAMTSL2 (ADAMTS like 2): ExTRI2 (3 up, 0 down); PMID 33288795, 20214815
- ADAP1 (ArfGAP with dual PH domains 1): ExTRI2; PMID 31792062
- ADAR: ExTRI2; PMID 29637273
- ADARB1: ExTRI2 (2 up, 0 down); PMID 31846689, 29637273
- ADGRA2: ExTRI2; PMID 21282641
- ADGRG1: ExTRI2; PMID 34685654
- AEBP1: ExTRI2 (4 up, 0 down); PMID 15927179, 37686580, 36738398
- AFAP1: ExTRI2 (3 up, 0 down); PMID 26340021
- AGAP2 (ArfGAP with GTPase domain, ankyrin repeat and PH domain 2): ExTRI2; PMID 30660615
- AGER: ExTRI2 (4 up, 2 down); PMID 35461309, 28285361, 18421017, 11679965, 33522686, 25992646
- AGR2: ExTRI2 (3 up, 3 down); PMID 22945649, 28810836, 25418581, 36329620
- AGT (angiotensinogen): ExTRI2 (17 up, 0 down); PMID 16598193, 19211927, 17504233, 32850979, 28438687
- AGTR1: ExTRI2 (11 up, 4 down); PMID 22282354, 17601799, 21670418, 15571627, 34808537, 16504375, 7962271, 28438687 and 3 more
- AGTRAP: ExTRI2; PMID 34400742
- AGXT: ExTRI2 (2 up, 0 down); PMID 27239444
- AICDA: ExTRI2 (8 up, 0 down); PMID 17066440, 14564357, 28779685, 21169521, 25836330, 16734615, 15995363
- AIF1: ExTRI2 (2 up, 0 down); PMID 17053503, 16868985
- AIM2: ExTRI2; PMID 33505023
- AK1: ExTRI2; PMID 21556322
- AK6: ExTRI2 (2 up, 0 down); PMID 12490153, 15567975
- AKAP12: ExTRI2; PMID 25229625, 20862427, 14633130
- AKR1B1: ExTRI2 (12 up, 0 down); PMID 18315703, 19760097, 22951256, 11798960, 27628063, 16253186, 21055159
- AKR1C3: ExTRI2; PMID 21914638
- AKT1: ExTRI2 (137 up, 17 down); PMID 15153523, 33480071, 15044083, 20672701, 18625725, 19956083, 38028179, 19846571 and 146 more
- AKT1S1: ExTRI2 (4 up, 1 down); PMID 28318921, 32732288, 32944398, 22879939
- AKT2: ExTRI2 (2 up, 0 down); PMID 37378334, 30444896, 10942524
- AKT3: ExTRI2; PMID 37511199, 32034099
- ALAS2 (5'-aminolevulinate synthase 2): ExTRI2 (4 up, 0 down); PMID 19187226, 9133617
- ALCAM: ExTRI2 (2 up, 0 down); PMID 24385212, 27573419
- ALDH1L2: ExTRI2; PMID 37986788
- ALDH3A1: ExTRI2 (3 up, 2 down); PMID 32980322, 36705297, 33149203, 36674976
- ALDOA: ExTRI2; PMID 26854714
- ALG10: ExTRI2; PMID 35680565
- ALOX12 (arachidonate 12-lipoxygenase, 12S type): ExTRI2; PMID 34808537
- ALOX15: ExTRI2; PMID 15615821
- ALOX5: ExTRI2 (48 up, 3 down); PMID 9660180, 28803964, 8327471, 25402609, 10667317, 16919603, 11320251, 20144213 and 20 more
- ALOX5AP: ExTRI2 (4 up, 0 down); PMID 20144213, 11090070, 17156456, 15593193, 18453574
- ALPI: ExTRI2; PMID 17290010
- ALPL: ExTRI2 (5 up, 1 down); PMID 37140770, 8682172, 8660940, 31168899, 24911063, 20930330
- ALPP: ExTRI2 (35 up, 13 down); PMID 26001858, 29770951, 21236710, 36643229, 11812297, 9840443, 17032111, 10430653 and 29 more
- AMBN: ExTRI2 (5 up, 1 down); PMID 34630166, 37454483, 30243146
- AMD1: ExTRI2 (2 up, 0 down); PMID 8645217, 8280812, 11787064
- AMHR2 (anti-Mullerian hormone receptor type 2): ExTRI2 (2 up, 0 down); PMID 32741046, 34247498, 24270394
- AMOTL2: ExTRI2; PMID 34323359
- AMTN: ExTRI2 (10 up, 1 down); PMID 30488439, 27502207, 29657250, 30243146, 30929801
- ANGPT1: ExTRI2 (4 up, 2 down); PMID 22203053, 25576053, 33881493, 11838839, 28523566, 36268712
- ANGPT2: ExTRI2 (5 up, 0 down); PMID 22203053, 21685330, 11838839, 30744395, 26208571
- ANGPTL2 (angiopoietin like 2): ExTRI2 (9 up, 0 down); PMID 26806834, 33336720, 23261458
- ANGPTL4: ExTRI2 (14 up, 0 down); PMID 29100268, 18394990, 29802942, 28230858, 26670924, 36691769, 20595396, 23208498 and 6 more
- ANGPTL7: ExTRI2; PMID 18421092
- ANK1: ExTRI2 (20 up, 1 down); PMID 18034874, 25308847, 24085277, 21471198, 20930330, 12483726
- ANKH: ExTRI2, SIGNOR (13 up, 1 down); PMID 20930330, 20432454, 22695244, 12056852, 26599446
- ANO3: ExTRI2; PMID 28910321
- ANOS1 (anosmin 1): ExTRI2 (8 up, 0 down); PMID 23357298, 20219326, 19844165, 15857930
- ANP32E: ExTRI2; PMID 36263179
- ANPEP: ExTRI2 (12 up, 1 down); PMID 18387503, 15138629, 10849730, 15792835, 11089884, 21879266, 22570175
- ANXA2: ExTRI2 (2 up, 0 down); PMID 30050103, 8089154, 9036930, 25477335
- ANXA9: ExTRI2; PMID 34587407
- APC: ExTRI2 (3 up, 0 down); PMID 22496417, 21209074, 33298536
- APCS: ExTRI2; PMID 21044893, 8452873
- APOB: ExTRI2 (7 up, 4 down); PMID 12177061, 15238217, 8772506, 10425225, 28912302
- APOBEC3B: ExTRI2 (2 up, 0 down); PMID 36335471
- APOC1: ExTRI2; PMID 18453574
- APOC2: ExTRI2; PMID 18453574
- APOC3: ExTRI2 (4 up, 0 down); PMID 16771709, 11229886, 12631740
- APOE (apolipoprotein E): ExTRI2 (7 up, 0 down); PMID 16601234, 27687241, 1466652, 18453574, 24244577, 37611586
- APP: ExTRI2 (15 up, 9 down); PMID 8150082, 15242331, 8412571, 33815510, 12099697, 19326468, 12099698, 12626500 and 14 more
- AQP1 (aquaporin 1 (Colton blood group)): ExTRI2 (4 up, 1 down); PMID 30270117, 36705297, 29774214, 22901921
- AQP3 (aquaporin 3 (Gill blood group)): ExTRI2 (6 up, 1 down); PMID 23041062, 30536805, 37190049
- AQP4: ExTRI2; PMID 19813215, 36982724
- AR: ExTRI2 (4 up, 1 down); PMID 26311513, 16257107, 33294922, 29439547, 21924870
- AREG (amphiregulin): ExTRI2 (8 up, 7 down); PMID 1457126, 30171165, 8780894, 16278680, 27267807, 24851060, 36221860, 37382276 and 2 more
- ARF6: ExTRI2; PMID 37326141
- ARG1: ExTRI2 (15 up, 3 down); PMID 35874674, 22947253, 17934065, 25203596, 30792060, 29199516, 35982296, 32696209 and 9 more
- ARG2: ExTRI2; PMID 11330651
- ARHGAP1: ExTRI2; PMID 28197372
- ARHGAP31: ExTRI2 (2 up, 0 down); PMID 37552602, 21042277
- ARHGDIA: ExTRI2 (5 up, 0 down); PMID 31219429, 31029634, 36454112
- ARHGDIB: ExTRI2 (2 up, 0 down); PMID 31219429
- ARHGEF1: ExTRI2 (4 up, 0 down); PMID 29071730
- ARID2: ExTRI2; PMID 26169693, 33090288
- ARID5A (AT-rich interaction domain 5A): ExTRI2; PMID 37802966
- ARL4C (ARF like GTPase 4C): ExTRI2; PMID 33724652
- ARRDC3: ExTRI2; PMID 32756918, 36154540
- ARTN: ExTRI2 (2 up, 0 down); PMID 17047099
- ASPN: ExTRI2 (7 up, 0 down); PMID 17804408, 30035083, 17827158, 21528154, 34559207
- ASPRV1: ExTRI2; PMID 31513752
- ATAT1: ExTRI2 (4 up, 0 down); PMID 35321783, 30826375
- ATF2: ExTRI2 (7 up, 0 down); PMID 18387947, 10085140, 24674138, 16125722, 24962339, 12787120, 11739785
- ATF3: ExTRI2 (23 up, 2 down); PMID 21799075, 26709509, 37073154, 25589515, 36208811, 34489520, 34687766, 31082421 and 13 more
- ATF4: ExTRI2 (11 up, 0 down); PMID 33782384, 32512939, 37686422, 32668192, 30012564, 35165517
- ATF6: ExTRI2 (2 up, 0 down); PMID 21852685, 23926107
- ATG12 (autophagy related 12): ExTRI2; PMID 32189173
- ATG4B: ExTRI2; PMID 37952564
- ATG5: ExTRI2 (5 up, 0 down); PMID 22322529, 19903843, 27875077, 33825403, 35991894, 32189173
- ATG7: ExTRI2 (5 up, 1 down); PMID 29794480, 22322529, 19903843, 34285225, 35461309, 34662704
- ATL1: ExTRI2 (3 up, 0 down); PMID 21832980, 28498453, 31702496
- ATM: ExTRI2 (6 up, 3 down); PMID 25480384, 25103497, 17172861, 21102523, 25185158, 17560675
- ATP11A: ExTRI2; PMID 35345586
- ATP6V0D2: ExTRI2; PMID 24625972
- ATP6V1B2 (ATPase H+ transporting V1 subunit B2): ExTRI2; PMID 30648263
- ATP6V1E1: ExTRI2; PMID 30648263
- ATP9A: ExTRI2; PMID 20129696
- AURKA: ExTRI2; PMID 30936073
- AXL: ExTRI2 (9 up, 1 down); PMID 30508140, 33207077, 23071254, 36230987, 25327287, 27648136, 35867836
- AZGP1: ExTRI2; PMID 9239523, 26902423
- B4GALNT1: ExTRI2; PMID 22006308
- BACE2: ExTRI2 (2 up, 0 down); PMID 31856384
- BACH1: ExTRI2; PMID 28420366
- BAG3: ExTRI2; PMID 26885277
- BAK1: ExTRI2 (3 up, 0 down); PMID 32329821, 25882870, 9751125
- BARD1: ExTRI2; PMID 26415510
- BATF: ExTRI2; PMID 27085379
- BAX: ExTRI2 (30 up, 15 down); PMID 21370740, 22447164, 10809959, 18336470, 17209037, 11532351, 28254431, 29200096 and 41 more
- BCAN: ExTRI2 (5 up, 1 down); PMID 15935069, 25446723, 34449046
- BCAP31 (B cell receptor associated protein 31): ExTRI2; PMID 34179078
- BCAR1: ExTRI2 (2 up, 0 down); PMID 19822523, 12065577
- BCL2: ExTRI2 (58 up, 58 down); PMID 22297256, 9771943, 10507529, 8853906, 9581540, 7763236, 15740593, 27351886 and 94 more
- BCL2A1 (BCL2 related protein A1): ExTRI2 (6 up, 1 down); PMID 22316690, 26010761, 19422573, 1911566, 1744142, 9041938, 20685750
- BCL2L11: ExTRI2 (46 up, 10 down); PMID 12637528, 20880961, 18704116, 19494111, 21454688, 22528667, 25503443, 19106608 and 23 more
- BCL6: ExTRI2 (3 up, 1 down); PMID 37352327, 37862431, 27731422, 32002306
- BCOR: ExTRI2; PMID 36819574
- BDKRB1: ExTRI2 (2 up, 0 down); PMID 31309451
- BEST1: ExTRI2; PMID 19470678
- BGN: ExTRI2 (82 up, 2 down); PMID 21514131, 16051607, 20213272, 2037600, 12140283, 23749984, 15546867, 7957866 and 47 more
- BHLHE40: ExTRI2; PMID 17942899, 31703702, 37802966
- BID: ExTRI2; PMID 17209037
- BIK: ExTRI2 (4 up, 0 down); PMID 19136942, 9665822, 23243310, 24554662, 19922301
- BIRC3: ExTRI2 (2 up, 0 down); PMID 25394657, 26378893
- BMAL1: ExTRI2 (7 up, 0 down); PMID 26753996, 36975874, 33813752, 36819574
- BMF: ExTRI2 (8 up, 0 down); PMID 16909112, 20458184, 19903843, 20945437, 23301029
- BMI1: ExTRI2; PMID 22330721
- BMP1: ExTRI2 (11 up, 4 down); PMID 17015622, 9228090, 36918086, 33235622, 20235236, 34134519, 37546862, 21498085 and 9 more
- BMP15: ExTRI2; PMID 33824958, 24270394, 23782946
- BMP2 (bone morphogenetic protein 2): ExTRI2 (20 up, 12 down); PMID 7881166, 10632460, 25394514, 34360701, 16489941, 31079432, 33982327, 12539376 and 25 more
- BMP2K: ExTRI2; PMID 32413267
- BMP4: ExTRI2 (9 up, 6 down); PMID 15466481, 33649296, 19142012, 35915750, 15571627, 30899078, 31461442, 22805309 and 20 more
- BMP6 (bone morphogenetic protein 6): ExTRI2 (6 up, 0 down); PMID 25467747, 9168801, 25333263, 18349123, 23817620, 20933273, 26655928, 19644956 and 7 more
- BMP7 (bone morphogenetic protein 7): ExTRI2 (9 up, 9 down); PMID 31435175, 23126427, 32901874, 11675415, 21591998, 28990102, 24949215, 33062456 and 13 more
- BMP8B: ExTRI2; PMID 32694734
- BMPR1B: ExTRI2 (2 up, 0 down); PMID 33062456, 34247498, 24339876
- BMPR2: ExTRI2 (3 up, 2 down); PMID 36011331, 21737550, 28391780, 36569483, 29218085, 21543793, 25688877, 25606692 and 5 more
- BNC1: ExTRI2; PMID 24662832
- BNIP3: ExTRI2 (2 up, 0 down); PMID 33681190, 24767210
- BRCA1: ExTRI2 (3 up, 3 down); PMID 30594239, 27923913, 30087144, 8780885, 21952155
- BRD4: ExTRI2 (10 up, 0 down); PMID 36250963, 37634812, 36244457, 31409188, 37597774, 37272763, 35149305, 31075399
- BSG: ExTRI2 (15 up, 3 down); PMID 26559755, 26201021, 22878468, 29457855, 21532623, 26887531, 25044444, 27041581 and 5 more
- BTG1: ExTRI2; PMID 15033446
- BTG2 (BTG anti-proliferation factor 2): ExTRI2 (2 up, 0 down); PMID 37749872, 26655928
- BTG3: ExTRI2; PMID 32743104
- BTK: ExTRI2; PMID 36031013
- C1QA: ExTRI2; PMID 24162655, 35027764, 26728245, 8468361
- C3: ExTRI2 (3 up, 1 down); PMID 10707928, 29901007, 24958208, 8887027
- C3AR1: ExTRI2 (4 up, 0 down); PMID 37174113, 37296948, 24958208, 34433493, 17472841
- C5AR1: ExTRI2; PMID 24958208
- CA1: ExTRI2 (5 up, 0 down); PMID 8046226, 8027257, 8466864, 7495726, 10064064, 9820493
- CA2: ExTRI2 (7 up, 1 down); PMID 8046226, 1320290, 1760406, 8466864, 30929801, 7495726, 10228015, 9820493
- CA3 (carbonic anhydrase 3): ExTRI2; PMID 10228015
- CA8: ExTRI2; PMID 10228015
- CA9: ExTRI2 (3 up, 0 down); PMID 19540352, 22724087
- CACNA1C (calcium voltage-gated channel subunit alpha1 C): ExTRI2 (6 up, 1 down); PMID 36972239, 35460836, 29423686
- CACNB3: ExTRI2 (3 up, 0 down); PMID 37289107, 24260309, 30423016
- CALCA (calcitonin related polypeptide alpha): ExTRI2 (3 up, 1 down); PMID 21370740, 31504241, 7956909, 10656256, 36552855, 1324161, 9088981
- CALCR: ExTRI2 (4 up, 0 down); PMID 1324244, 12202955, 30225379
- CALCRL: ExTRI2; PMID 23585227
- CALD1: ExTRI2 (7 up, 1 down); PMID 29466836, 24036928, 21358594, 16258965, 25205072, 16678700
- CALR: ExTRI2 (4 up, 0 down); PMID 28778674, 18563736, 31956372, 26910059
- CAMK2G: ExTRI2 (5 up, 0 down); PMID 22414022, 28130256, 32907546, 34217686
- CAMP: ExTRI2 (5 up, 1 down); PMID 30970352, 28978148, 17055059
- CAP2: ExTRI2; PMID 37707957
- CAPN1: ExTRI2 (3 up, 1 down); PMID 24244891, 31777561, 26269309
- CAPN2: ExTRI2 (3 up, 2 down); PMID 8312392, 14580254, 31777561, 16971167, 30940604
- CAPN9: ExTRI2; PMID 31316008
- CASC15: ExTRI2; PMID 29507901
- CASC9: ExTRI2; PMID 31178137
- CASP1: ExTRI2 (4 up, 1 down); PMID 10096572, 36675295, 10716372, 35138513, 12242728
- CASP3: ExTRI2 (24 up, 17 down); PMID 17934340, 11099781, 27297622, 9581540, 26873485, 34568577, 16180102, 15153523 and 30 more
- CASP7: ExTRI2 (3 up, 0 down); PMID 27643624, 19175854
- CASP9: ExTRI2 (10 up, 4 down); PMID 25882870, 28719898, 28214865, 21336377, 19574221, 29200096, 32633389, 16260615 and 3 more
- CBL: ExTRI2 (2 up, 0 down); PMID 15708558, 34706254
- CBLB: ExTRI2 (4 up, 0 down); PMID 21807564, 16608902
- CBR1: ExTRI2 (6 up, 0 down); PMID 16844092, 15574495, 17481556
- CCAT1: ExTRI2; PMID 30250403
- CCL11: ExTRI2 (24 up, 2 down); PMID 16522458, 12370400, 15144475, 20136617, 29993161, 20214667, 22573806, 15480317 and 4 more
- CCL19: ExTRI2; PMID 34166622
- CCL2: ExTRI2 (90 up, 21 down); PMID 10475092, 19646811, 15930146, 7706436, 17032917, 16720864, 31266808, 9846835 and 75 more
- CCL20: ExTRI2 (11 up, 5 down); PMID 25918170, 17664181, 28453765, 26109638, 18188522, 19050256, 19451693, 29212174
- CCL21: ExTRI2; PMID 34166622
- CCL22: ExTRI2 (2 up, 1 down); PMID 30928379, 30250029, 29107385, 24602010, 27062724
- CCL7: ExTRI2 (3 up, 0 down); PMID 19038247, 36131296, 29615815
- CCN2: ExTRI2, GOA (1183 up, 38 down); PMID 28467929, 27259324, 16772929, 16327498, 22732080, 34829922, 22099397, 22415218 and 778 more
- CCN4: ExTRI2 (15 up, 0 down); PMID 24953558, 26867691, 32896021, 24600972, 26242865, 32964955, 36372279, 33480221 and 2 more
- CCNE1: ExTRI2 (2 up, 0 down); PMID 34980127, 26653761
- CCNE2: ExTRI2 (2 up, 0 down); PMID 34521301
- CCNG1: ExTRI2; PMID 9696022
- CCR10: ExTRI2; PMID 19144318
- CCR2: ExTRI2 (5 up, 0 down); PMID 23142052, 19420107, 17934338, 33614685, 23695722
- CCR4: ExTRI2; PMID 36522365
- CCR5: ExTRI2 (6 up, 5 down); PMID 15596839, 37042759, 29299159, 8394405, 10679062, 15598422, 14603463, 22906987 and 1 more
- CCR6: ExTRI2 (5 up, 2 down); PMID 19129757, 19050256, 31263279, 10679062, 11698430, 10438902, 11994510
- CCR8: ExTRI2 (4 up, 0 down); PMID 37546887, 37988468, 35377281
- CCR9 (C-C motif chemokine receptor 9): ExTRI2 (2 up, 1 down); PMID 23744644, 14603463, 17785784
- CCT6A: ExTRI2; PMID 37017854
- CD14: ExTRI2 (5 up, 10 down); PMID 7526045, 10768925, 17290304, 10547074, 10438498, 17869646, 8383719, 18061154 and 1 more
- CD19: ExTRI2; PMID 1320290
- CD1A: ExTRI2 (2 up, 0 down); PMID 17312920, 29988364, 28512190
- CD2: ExTRI2; PMID 10193412
- CD200: ExTRI2; PMID 33932112
- CD207: ExTRI2 (9 up, 2 down); PMID 11978773, 35300973, 14675189, 17312920, 19278421, 27016604, 28512190, 11994510 and 2 more
- CD24: ExTRI2 (5 up, 3 down); PMID 35854234, 24762592, 29658391, 28789457, 35975860, 28054666, 24072492
- CD274: ExTRI2 (55 up, 15 down); PMID 29721376, 28849209, 35718267, 36388018, 22389764, 33325140, 35197539, 34548615 and 50 more
- CD276: ExTRI2 (4 up, 0 down); PMID 27626488, 34104078, 27593566, 33932112
- CD3E: ExTRI2; PMID 12707339
- CD44: ExTRI2 (49 up, 8 down); PMID 1698783, 11850808, 36660741, 8928843, 26005723, 27746021, 27769048, 10971520 and 54 more
- CD46: ExTRI2 (3 up, 0 down); PMID 9933091, 10475092
- CD52: ExTRI2; PMID 1915560, 33705353
- CD55: ExTRI2 (5 up, 1 down); PMID 11840345, 26632886, 9933091, 29377033
- CD58: ExTRI2 (2 up, 0 down); PMID 9824263, 7963515
- CD59: ExTRI2 (9 up, 1 down); PMID 9933091, 26148233, 37360572, 29693588, 7542367, 7963515
- CD63: ExTRI2; PMID 31378905
- CD70: ExTRI2 (6 up, 0 down); PMID 24569779, 30635649, 32320626
- CD79A: ExTRI2 (71 up, 8 down); PMID 1347548, 17709597, 17906446, 19109128, 11369700, 31506281, 8898946, 25845491 and 51 more
- CD8A: ExTRI2 (11 up, 3 down); PMID 29876477, 21297643, 10326621, 37253786, 1602133, 17505023, 27322208, 37511547 and 2 more
- CD9: ExTRI2 (3 up, 1 down); PMID 27004067, 36130685, 32983113, 34638439
- CDC20: ExTRI2; PMID 30489086
- CDC27 (cell division cycle 27): ExTRI2 (2 up, 0 down); PMID 36994860, 32710728
- CDC42: ExTRI2 (9 up, 0 down); PMID 15075243, 27863394, 12566226, 23902294, 21701805, 19670824
- CDC6: ExTRI2; PMID 25207642
- CDC7: ExTRI2; PMID 22223649
- CDH11: ExTRI2 (22 up, 0 down); PMID 29269046, 27574697, 23162011, 25481189, 25008089, 10070366, 21990376, 32405508 and 6 more
- CDH16: ExTRI2; PMID 22028439
- CDH2: ExTRI2 (217 up, 23 down); PMID 36230768, 25767682, 34572296, 33107637, 32565972, 35151689, 18544635, 36700051 and 212 more
- CDH8: ExTRI2; PMID 36213145
- CDK2AP1: ExTRI2; PMID 20541561
- CDK5: ExTRI2 (7 up, 0 down); PMID 22451679, 28254431, 23668392, 24768698, 24121667, 26966064
- CDK5R1 (cyclin dependent kinase 5 regulatory subunit 1): ExTRI2 (6 up, 0 down); PMID 26966064, 24768698, 24121667, 37377891, 22451679, 23668392
- CDKN1A: ExTRI2 (356 up, 57 down); PMID 9121451, 22761777, 12646197, 18774639, 9924195, 7499379, 9541210, 9843571 and 303 more
- CDKN1B: ExTRI2 (54 up, 46 down); PMID 12114729, 10432377, 23944957, 12646415, 25000203, 26612348, 26450989, 8770931 and 90 more
- CDKN1C: ExTRI2 (16 up, 5 down); PMID 15477587, 23440043, 24686421, 17442772, 34383713, 31109257, 11152674, 16943770 and 10 more
- CDKN2A: ExTRI2 (34 up, 1 down); PMID 28191769, 31570196, 26487755, 26936960, 31189690, 36941772, 18655107, 28672994 and 23 more
- CDKN2B: ExTRI2, SIGNOR (139 up, 11 down); PMID 7592908, 11283614, 9111314, 17215516, 9924195, 9592231, 12959966, 28191769 and 126 more
- CDKN2D: ExTRI2; PMID 18655107
- CDKN3: ExTRI2 (8 up, 0 down); PMID 9488308, 16636667, 18047835, 10613355, 12646415, 25009645, 15477587, 11781230 and 3 more
- CDR1-AS: ExTRI2; PMID 37004067
- CEACAM3: ExTRI2 (16 up, 1 down); PMID 7790386, 1380512, 2334536, 3289738, 9989775, 25786063, 20889724, 3164644 and 2 more
- CEACAM5: ExTRI2 (2 up, 0 down); PMID 17653079
- CEACAM6: ExTRI2; PMID 17653079
- CEBPB: ExTRI2 (7 up, 4 down); PMID 30530593, 25878769, 34831059, 33371439, 33663392, 34722630, 31546150, 10212284 and 1 more
- CEBPD: ExTRI2; PMID 31562393, 35090088
- CELF1: ExTRI2 (2 up, 0 down); PMID 33845055, 27853137
- CENPV: ExTRI2; PMID 28955913
- CENPW: ExTRI2 (2 up, 0 down); PMID 27974707
- CEP68: ExTRI2 (2 up, 0 down); PMID 20803292, 17013738
- CFAP97: ExTRI2; PMID 17721995
- CFHR1: ExTRI2; PMID 25652862
- CFL1: ExTRI2 (7 up, 1 down); PMID 33107637, 16951178, 14766930, 16674103, 19118450, 29071730, 27402302, 17622471 and 2 more
- CFL2 (cofilin 2): ExTRI2; PMID 34658785
- CFLAR: ExTRI2 (7 up, 2 down); PMID 14654978, 11169411, 19048627, 19608730, 21539941, 26530137, 27593221, 17560553
- CH25H: ExTRI2; PMID 34623903
- CHAF1A: ExTRI2; PMID 28955913
- CHAT: ExTRI2 (3 up, 5 down); PMID 24678619, 1752045, 2331786, 36528755, 22440430
- CHD8: ExTRI2; PMID 36213145
- CHEK2: ExTRI2; PMID 17560675
- CHGA: ExTRI2; PMID 18247165
- CHI3L2: ExTRI2 (5 up, 0 down); PMID 19578492, 29872578
- CHIA: ExTRI2 (4 up, 0 down); PMID 22947253, 35982296, 23065670
- CHIT1: ExTRI2; PMID 22826322
- CHKA (choline kinase alpha): ExTRI2; PMID 20551174
- CHPF: ExTRI2 (5 up, 0 down); PMID 28608941
- CHRDL1: ExTRI2; PMID 26976638
- CHRM3 (cholinergic receptor muscarinic 3): ExTRI2; PMID 31849653
- CHRNA3: ExTRI2; PMID 24260309
- CHST11: ExTRI2 (8 up, 0 down); PMID 30417274, 25943740, 19937589, 29438988, 36181245
- CHST3: ExTRI2; PMID 15673437
- CHSY1: ExTRI2 (14 up, 0 down); PMID 26356269, 30417274, 27153775, 37307710, 29438988
- CHUK: ExTRI2; PMID 30561520
- CILP: ExTRI2, GOA (10 up, 0 down); PMID 29167509, 25464362, 16413503, 11145028, 12483726, 12746903, 28812215, 33016206
- CISH: ExTRI2; PMID 12759434
- CIZ1: ExTRI2; PMID 32088211
- CLCF1: ExTRI2; PMID 33682185
- CLCN2: ExTRI2 (3 up, 0 down); PMID 17882904, 27294913
- CLCN3: ExTRI2 (3 up, 2 down); PMID 30468668, 17882904, 17873007
- CLDN11: ExTRI2 (3 up, 0 down); PMID 23438076, 24268521
- CLDN14: ExTRI2; PMID 36700051
- CLDN3: ExTRI2; PMID 37578554
- CLDN4: ExTRI2 (12 up, 4 down); PMID 23282252, 11522752, 14559813, 27424491, 21430244, 35418179, 35281827, 37427351 and 2 more
- CLEC1A: ExTRI2; PMID 22117783
- CLEC2D: ExTRI2; PMID 17440061
- CLEC9A: ExTRI2; PMID 25616220
- CLIC4 (CLIC family member 4): ExTRI2 (7 up, 0 down); PMID 33014825, 35159339, 35727842, 23416981, 12163372, 19639201, 19448624, 27536941 and 1 more
- CLIP1: ExTRI2 (2 up, 0 down); PMID 16251046
- CLU: ExTRI2 (38 up, 6 down); PMID 10066375, 10406964, 7730444, 16639006, 9334243, 8170537, 36131026, 22896337 and 16 more
- CMA1: ExTRI2 (3 up, 0 down); PMID 10233900, 27637026, 12213704, 11929499, 15951536, 15215165
- CNN1: ExTRI2 (16 up, 0 down); PMID 22016804, 31409840, 20368328, 31497230, 21358594, 34813022, 22005509, 35018804 and 6 more
- CNN3: ExTRI2; PMID 20037637
- CNR1 (cannabinoid receptor 1): ExTRI2 (2 up, 0 down); PMID 25760323, 35355726
- COL10A1: ExTRI2 (7 up, 1 down); PMID 35406794, 33000765, 30154451, 20049852, 31484417, 32530126, 31409892, 31242641
- COL11A1: ExTRI2 (3 up, 0 down); PMID 25417197, 23934190, 25761876
- COL12A1: ExTRI2; PMID 25204661
- COL15A1: ExTRI2 (2 up, 0 down); PMID 10536968, 33504568
- COL17A1 (collagen type XVII alpha 1 chain): ExTRI2; PMID 1401998
- COL18A1: ExTRI2 (2 up, 0 down); PMID 18949731, 28523566
- COL1A1 (collagen type I alpha 1 chain): ExTRI2, GOA, SIGNOR (255 up, 20 down); PMID 19913496, 35816922, 30325029, 36308873, 12485535, 32996643, 37021273, 21134900 and 245 more
- COL1A2: ExTRI2, SIGNOR (222 up, 9 down); PMID 8182090, 8667497, 11134049, 12217862, 16702209, 15389632, 8524247, 9886263 and 152 more
- COL22A1: ExTRI2 (2 up, 0 down); PMID 33640015, 30678304
- COL28A1: ExTRI2; PMID 36883360
- COL2A1 (collagen type II alpha 1 chain): ExTRI2, GOA (28 up, 3 down); PMID 26634652, 20346402, 12186868, 23631855, 37549151, 32161755, 37048137, 20049852 and 22 more
- COL3A1: ExTRI2, GOA (36 up, 3 down); PMID 22269326, 26258650, 34880957, 2789074, 33946738, 29079188, 32528734, 11279127 and 38 more
- COL4A1: ExTRI2, SIGNOR (20 up, 2 down); PMID 20846954, 26310581, 35184134, 8760252, 37752256, 9486219, 28095798, 28904079 and 11 more
- COL4A2: ExTRI2 (4 up, 0 down); PMID 26310581, 37549151, 17525254
- COL4A3: ExTRI2 (3 up, 0 down); PMID 10417744, 12164872, 32736702, 37325470
- COL5A1: ExTRI2 (7 up, 1 down); PMID 26631499, 15579311, 29568948, 37549151, 34918082, 24574225, 37629116
- COL5A2: ExTRI2; PMID 9550630
- COL7A1 (collagen type VII alpha 1 chain): ExTRI2 (14 up, 0 down); PMID 1572896, 9582342, 9843964, 11168577, 8139261, 15810887, 37549151, 24927163 and 2 more
- COL8A1: ExTRI2; PMID 26631499
- COLGALT1: ExTRI2; PMID 36406310
- COMP: ExTRI2 (15 up, 0 down); PMID 21843649, 9627009, 21355885, 10343777, 23507196, 20112379, 18408251, 24376648 and 6 more
- COP1: ExTRI2; PMID 11382921
- COPB2 (coat protein complex I subunit beta 2): ExTRI2; PMID 35600351
- CORO1A: ExTRI2 (4 up, 0 down); PMID 18655107, 26876150, 23440043, 19479035
- COTL1: ExTRI2; PMID 28925397
- CPAP: ExTRI2 (2 up, 0 down); PMID 21124798
- CPE: ExTRI2; PMID 32014254
- CPEB1: ExTRI2; PMID 32113875
- CPEB4: ExTRI2 (2 up, 0 down); PMID 28060377, 32113875
- CPOX: ExTRI2 (2 up, 0 down); PMID 11248690
- CPT2: ExTRI2; PMID 33208886
- CRABP2: ExTRI2; PMID 7890140, 8528505
- CREB1: ExTRI2 (9 up, 1 down); PMID 21370740, 28250236, 37511459, 23902294, 18467503, 32319530, 21967895, 9056415 and 6 more
- CREB3L1: ExTRI2; PMID 33150680
- CREBBP: ExTRI2; PMID 20933273, 23419524, 29698744, 18936144
- CRIM1: ExTRI2; PMID 26653968
- CRIP2: ExTRI2 (7 up, 0 down); PMID 24674138, 18387947
- CRIPTO3: ExTRI2 (5 up, 0 down); PMID 17941089, 23407711, 34357595, 15369773
- CRK: ExTRI2; PMID 27027347
- CRKL (CRK like proto-oncogene, adaptor protein): ExTRI2 (3 up, 0 down); PMID 32413671, 25307974, 19587446
- CRLF1 (cytokine receptor like factor 1): ExTRI2 (4 up, 0 down); PMID 33072735, 19921088, 37551555
